Reaction: Lecithin (MNXM1107699) + DIACYLGLYCEROL (MNXM1108365) = 2-Lysophosphatidylcholines (MNXM1108005) + Triacylglycerols (MNXM722171)
Not balanced or not checked.

The same reaction in each source database:
- ModelSEED: Lecithin + DIACYLGLYCEROL = 2-Lysophosphatidylcholines + Triacylglycerols

Names: RXN-1641.c; RXN-1641.v; phospholipid:diacylglycerol acyltransferase
EC numbers: 2.3.1.158 (phospholipid:diacylglycerol acyltransferase)
Source identifiers: ModelSEED rxn23718, ModelSEED rxn23719
MetaNetX MNXR176723
